PDIA4 (Homo sapiens): relations recorded in Comparative Toxicogenomics Database
Gene-to-gene relations here were derived automatically, often by joining two papers through a shared chemical. They need not mean that one gene acts on the other.

PDIA4 has its expression controlled by FGF2 [PMID 37664457]; INS [PMID 28628672]; NAT10 [PMID 35877022]; TGFB1 [PMID 30165855].
PDIA4 has its state changed by AQP7 [PMID 11972053, 32406909]; AQP9 [PMID 11972053, 19341753, 32406909]; AS3MT [PMID 28537708, 32406909]; CTSL [PMID 23968587, 32406909]; GSTO1 [PMID 16930657, 32406909]; PNP [PMID 12928150, 19248796, 32406909]; SLCO1B1 [PMID 16479312, 32406909].
PDIA4 is affected by 1-chloro-2,4-dinitrobenzene; 17beta-estradiol [PMID 30165855]; 17beta-hydroxy-5alpha-androstan-3-one [PMID 29581250]; 2,4-dibromophenyl 2,4,6-tribromophenyl ether [PMID 31675489]; 2-palmitoylglycerol [PMID 37199045]; 3-isobutyl-1-methyl-7H-xanthine [PMID 28628672]; 4,4'-sulfonyldiphenol [PMID 28628672, 34186270]; 5-fluorouracil [PMID 16709241]; Bisphenol B [PMID 34186270]; CGP 52608 [PMID 28238834]; Cuprizon [PMID 34122009]; Lactic Acid [PMID 30851411]; Mercury [PMID 17547211]; N(alpha)-methyl-L-tryptophan [PMID 31054353]; N-nitrosodimethylamine [PMID 17547211]; T-2 toxin [PMID 31863870]; Zinc deficiency [PMID 22171008]; aflatoxin B1 [PMID 19770486, 27153756, 33354967]; antimony(0) [PMID 17547211]; aristolochic acid A [PMID 33212167]; arsenite(3-) [PMID 32406909]; avobenzone [PMID 31016361]; beauvericin [PMID 29203277]; benzo[a]pyrene [PMID 33278487]; bisphenol A [PMID 34186270].
PDIA4 is affected by bisphenol F [PMID 28628672, 34186270]; cadmium dichloride [PMID 18804290, 30796460]; caffeine [PMID 35688186]; chromium atom [PMID 17547211]; cisplatin [PMID 11099651, 27392435, 27594783]; clozapine [PMID 34122009]; cobalt dichloride [PMID 19320972]; copper(II) oxide [PMID 25470785]; copper(II) sulfate [PMID 19549813]; cyclosporin A [PMID 20106945, 21163907, 21632981, 23308384, 25047351, 25562108 and 1 more]; dexamethasone [PMID 28628672]; diethylstilbestrol [PMID 17011747, 36621641]; dipotassium bis[mu-tartrato(4-)]diantimonate(2-) trihydrate [PMID 17547211]; doxorubicin [PMID 29803840]; indometacin [PMID 28628672]; isobutanol [PMID 29432896]; ivermectin [PMID 32959892]; methylparaben [PMID 31745603]; nickel atom [PMID 25583101]; nickel dichloride [PMID 17547211]; perfluorononanoic acid [PMID 32588087]; phenobarbital [PMID 19159669]; potassium dichromate [PMID 17547211]; ribonucleotide; sodium arsenite [PMID 20371982, 28595984, 34032870].
PDIA4 is affected by tanespimycin [PMID 31370342]; thapsigargin [PMID 22378314, 29453283, 35544339]; transplatin [PMID 11099651]; tunicamycin [PMID 17127020, 22378314, 29453283]; valproic acid [PMID 17292431, 23179753, 25979313].
PDIA4 is in a complex with G3BP1; RORA.